Pathway figure: Three different natural QS systems
Paper: Regulatory Mechanisms and Physiological Impacts of Quorum Sensing in Gram-Negative Bacteria. Xiaobing Chu, et al. Infect Drug Resist. 2024;17(NA). PMC11626961, F1
Automatic matches of the figure's words to Homo sapiens gene names (unchecked): TNFSF14, ATP8A2, WDTC1, RBM4, IGKV2D-19

Caption: Schematic of three different natural QS systems. (A) V. fischeri’s LuxI/LuxR QS system. AHL is one of the QS signal molecules. LuxI is an AHL synthetase, and LuxR binds to AHL to form the LuxR-AHL complex, which initiates transcription of the lux cluster by binding to the plus promoter. The lux CDABE in the Lux cluster is responsible for bioluminescence. (B)AI-2 QS system. AI-2 is one of the QS signaling molecules synthesized by luxS. AI-2 is transported into and out of the cell by membrane materials, and lsrK can phosphorylate AI-2. In the absence of phosphorylated AI-2, LsrR inhibits transcription of PlsrR and Plsr by binding to these promoters. When phosphorylated AI-2 appears and binds to LsrR, transcription is inhibited by the release of LsrR promoter binding. (C) The AI - 3 / epinephrine, norepinephrine signaling pathway. AI - 3 and epinephrine/norepinephrine appear to be recognized by the same receptor and interact with sensor kinases located in the periplasm. The adrenergic receptor, QseC, makes uppart of the QseB/C two-component system that regulates the flagellumegulon and thus motility
